Type: peptide

Targets:
1. PTH1 receptor [PTH1R] (antagonist; pIC50 7.4; human; PMID 11046116)
2. PTH2 receptor [PTH2R] (antagonist; pIC50 6.9; human; PMID 11046116)

Ligand: [D-Trp12,Tyr34]PTH-(7-34) (bovine)